# Interleukin-2 receptor subunit alpha (IL2RA) (Interleukin-2 receptor subunit alpha, IL2RA, UniProt P01589)

Organism: Homo sapiens

## Function
Receptor for interleukin-2.

## Reactions it takes part in
Interleukin-2 receptor subunit alpha (IL2RA) + T-cell-specific surface glycoprotein CD28 => ?